Ifi44l (MGI:MGI:95975)
GO-CAM causal activity model. Organism: Mus musculus.

Annotated activities:
- Ifi44l acts causally upstream of or within immune response [direct assay: PMID 11021531]